Rnf19a: innate immunity interactions
Curated in InnateDB. Organism: Mus musculus.

- Rnf19a interacts with Sufu (physical association). two hybrid, PMID 14611647